Pathway: L-isoleucine biosynthesis
Organism: Histophilus somni (strain 129Pt) (Haemophilus somnus)

Class: Amino-acid biosynthesis

Sub-pathway: L-isoleucine from 2-oxobutanoate
Step 2 of 4: Ketol-acid reductoisomerase (NADP(+)), gene ilvC (HS_1671), UniProt Q0I511, EC 1.1.1.86
  (2R)-2,3-dihydroxy-3-methylbutanoate + NADP(+) = (2S)-2-acetolactate + NADPH + H(+) [RHEA:22068]
  (2R,3R)-2,3-dihydroxy-3-methylpentanoate + NADP(+) = (S)-2-ethyl-2-hydroxy-3-oxobutanoate + NADPH + H(+) [RHEA:13493]
  Cofactors: Mg(2+)
  Function: Involved in the biosynthesis of branched-chain amino acids (BCAA). Catalyzes an alkyl-migration followed by a ketol-acid reduction of (S)-2-acetolactate (S2AL) to yield (R)-2,3-dihydroxy-isovalerate. In the isomerase reaction, S2AL is rearranged via a Mg-dependent methyl migration to produce 3-hydroxy-3-methyl-2-ketobutyrate (HMKB). In the reductase reaction, this 2-ketoacid undergoes a metal-dependent reduction by NADPH to yield (R)-2,3-dihydroxy-isovalerate.
  Evidence for the pathway: by sequence model
Step 3 of 4: Dihydroxy-acid dehydratase, gene ilvD (HS_0342), UniProt Q0I1F1, EC 4.2.1.9
  (2R)-2,3-dihydroxy-3-methylbutanoate => 3-methyl-2-oxobutanoate + H2O [RHEA:24809]
  (2R,3R)-2,3-dihydroxy-3-methylpentanoate => (S)-3-methyl-2-oxopentanoate + H2O [RHEA:27694]
  Cofactors: [2Fe-2S] cluster, Mg(2+)
  Evidence for the pathway: by sequence model
